BBP1 (SGD:S000006176)
GO-CAM causal activity model. Organism: Saccharomyces cerevisiae S288C.

Annotated activities:
- BBP1 acts in protein localization to spindle pole body (input MPS2) [mutant phenotype: PMID 11952896]
- BBP1 acts in spindle pole body duplication [genetic interaction: PMID 10654940]
- BBP1 acts in protein localization to spindle pole body (input CDC5) [mutant phenotype: PMID 14767068]
- BBP1 has structural molecule activity [direct assay: PMID 20139001]
Other statements:
- BBP1 (located in central plaque of spindle pole body) [direct assay: PMID 10654940]